Text mining of the figure suggests these Homo sapiens genes: BAX, BID, BAD, TRAF2, EIF2A, ATF4, JUN

Caption: 11-epi-SA-induced apoptotic pathway in HA22T cancer cells. The anticancer effect of 11-epi-SA is mediated by the induction of mitochondrial dysfunction and the ER stress signaling pathway. TRAF2, tumor necrosis factor receptor-associated factor 2.
Paper: Cytotoxicity of 11-epi-Sinulariolide Acetate Isolated from Cultured Soft Corals on HA22T Cells through the Endoplasmic Reticulum Stress Pathway and Mitochondrial Dysfunction. Jen-Jie Lin, et al. Int J Mol Sci. 2016 Nov;17(11):1787. PMC5133788, Figure 10
Pathway figure: 11-epi-SA-induced apoptotic pathway in HA22T cancer cells
